RHEA:64488: holo-[ACP] + 5 malonyl-CoA + acetyl-CoA + 5 H(+) = 3,5,7,9,11-pentaoxododecanoyl-[ACP] + 5 CO2 + 6 CoA

Left side:
- holo-[ACP]: GENERIC:9685; reactive part O-(pantetheine-4'-phosphoryl)-L-serine residue (CHEBI:64479)
- acetyl-CoA [acetyl-CoA(4−)]: CHEBI:57288; formula C23H34N7O17P3S, charge -4; SMILES CC(=O)SCCNC(=O)CCNC(=O)[C@H](O)C(C)(C)COP(=O)([O-])OP(=O)([O-])OC[C@H]1O[C@@H](n2cnc3c(N)ncnc32)[C@H](O)[C@@H]1OP(=O)([O-])[O-]
- 5 x malonyl-CoA [malonyl-CoA(5−)]: CHEBI:57384; formula C24H33N7O19P3S, charge -5; SMILES CC(C)(COP(=O)([O-])OP(=O)([O-])OC[C@H]1O[C@@H](n2cnc3c(N)ncnc32)[C@H](O)[C@@H]1OP(=O)([O-])[O-])[C@@H](O)C(=O)NCCC(=O)NCCSC(=O)CC(=O)[O-]
- 5 x H(+) [hydron]: CHEBI:15378; formula H, charge 1; SMILES [H+]
Right side:
- 3,5,7,9,11-pentaoxododecanoyl-[ACP]: GENERIC:16607; reactive part O-[S-(3,5,7,9,11-pentaoxododecanoyl)pantetheine-4'-phosphoryl]serine residue (CHEBI:155859)
- 5 x CO2 [carbon dioxide]: CHEBI:16526; formula CO2, charge 0; SMILES O=C=O
- 6 x CoA [coenzyme A(4−)]: CHEBI:57287; formula C21H32N7O16P3S, charge -4; SMILES CC(C)(COP(=O)([O-])OP(=O)([O-])OC[C@H]1O[C@@H](n2cnc3c(N)ncnc32)[C@H](O)[C@@H]1OP(=O)([O-])[O-])[C@@H](O)C(=O)NCCC(=O)NCCS
Reaction SMILES (left to right): *N[C@@H](COP(=O)([O-])OCC(C)(C)[C@@H](O)C(=O)NCCC(=O)NCCS)C(*)=O.CC(C)(COP(=O)([O-])OP(=O)([O-])OC[C@H]1O[C@@H](N2C=NC3=C2N=CN=C3N)[C@H](O)[C@@H]1OP(=O)([O-])[O-])[C@@H](O)C(=O)NCCC(=O)NCCSC(=O)CC(=O)[O-].CC(C)(COP(=O)([O-])OP(=O)([O-])OC[C@H]1O[C@@H](N2C=NC3=C2N=CN=C3N)[C@H](O)[C@@H]1OP(=O)([O-])[O-])[C@@H](O)C(=O)NCCC(=O)NCCSC(=O)CC(=O)[O-].CC(C)(COP(=O)([O-])OP(=O)([O-])OC[C@H]1O[C@@H](N2C=NC3=C2N=CN=C3N)[C@H](O)[C@@H]1OP(=O)([O-])[O-])[C@@H](O)C(=O)NCCC(=O)NCCSC(=O)CC(=O)[O-].CC(C)(COP(=O)([O-])OP(=O)([O-])OC[C@H]1O[C@@H](N2C=NC3=C2N=CN=C3N)[C@H](O)[C@@H]1OP(=O)([O-])[O-])[C@@H](O)C(=O)NCCC(=O)NCCSC(=O)CC(=O)[O-].CC(C)(COP(=O)([O-])OP(=O)([O-])OC[C@H]1O[C@@H](N2C=NC3=C2N=CN=C3N)[C@H](O)[C@@H]1OP(=O)([O-])[O-])[C@@H](O)C(=O)NCCC(=O)NCCSC(=O)CC(=O)[O-].CC(=O)SCCNC(=O)CCNC(=O)[C@H](O)C(C)(C)COP(=O)([O-])OP(=O)([O-])OC[C@H]1O[C@@H](N2C=NC3=C2N=CN=C3N)[C@H](O)[C@@H]1OP(=O)([O-])[O-].[H+].[H+].[H+].[H+].[H+]>>*N[C@@H](COP(=O)([O-])OCC(C)(C)[C@@H](O)C(=O)NCCC(=O)NCCSC(=O)CC(=O)CC(=O)CC(=O)CC(=O)CC(C)=O)C(*)=O.O=C=O.O=C=O.O=C=O.O=C=O.O=C=O.CC(C)(COP(=O)([O-])OP(=O)([O-])OC[C@H]1O[C@@H](N2C=NC3=C2N=CN=C3N)[C@H](O)[C@@H]1OP(=O)([O-])[O-])[C@@H](O)C(=O)NCCC(=O)NCCS.CC(C)(COP(=O)([O-])OP(=O)([O-])OC[C@H]1O[C@@H](N2C=NC3=C2N=CN=C3N)[C@H](O)[C@@H]1OP(=O)([O-])[O-])[C@@H](O)C(=O)NCCC(=O)NCCS.CC(C)(COP(=O)([O-])OP(=O)([O-])OC[C@H]1O[C@@H](N2C=NC3=C2N=CN=C3N)[C@H](O)[C@@H]1OP(=O)([O-])[O-])[C@@H](O)C(=O)NCCC(=O)NCCS.CC(C)(COP(=O)([O-])OP(=O)([O-])OC[C@H]1O[C@@H](N2C=NC3=C2N=CN=C3N)[C@H](O)[C@@H]1OP(=O)([O-])[O-])[C@@H](O)C(=O)NCCC(=O)NCCS.CC(C)(COP(=O)([O-])OP(=O)([O-])OC[C@H]1O[C@@H](N2C=NC3=C2N=CN=C3N)[C@H](O)[C@@H]1OP(=O)([O-])[O-])[C@@H](O)C(=O)NCCC(=O)NCCS.CC(C)(COP(=O)([O-])OP(=O)([O-])OC[C@H]1O[C@@H](N2C=NC3=C2N=CN=C3N)[C@H](O)[C@@H]1OP(=O)([O-])[O-])[C@@H](O)C(=O)NCCC(=O)NCCS
Status: approved, chemically balanced.

Enzymes curated in Swiss-Prot (1 proteins, 1 organisms):
- Aspergillus nidulans (strain FGSC A4 / ATCC 38163 / CBS 112.46 / NRRL 194 / M139) (Emericella nidulans): ndlA, Non-reducing polyketide synthase ndlA (Q5AXA9; physiological direction left-to-right; experimental; PMID:22510154)

Literature: PMID:22510154
